Phenazine biosynthesis (PWYB-5652)

Organism: Pseudomonas aeruginosa PAO1
Source: PAMDB

Reactions of these enzymes among the pathway's metabolites:
1. chorismate + L-glutamine => 2-amino-4-deoxyisochorismate + L-glutamate; enzyme: phenazine biosynthesis protein PhzE (phzE2), phenazine biosynthesis protein PhzE (phzE1)
2. 2-amino-4-deoxyisochorismate => 2,3-dihydro-3-hydroxyanthranilate + pyruvate; enzyme: phenazine biosynthesis protein PhzD (phzD1)
3. 2,3-dihydro-3-hydroxyanthranilate => phenazine-1-carboxylate; enzyme: probable pyridoxamine 5'-phosphate oxidase probable phenazine biosynthesis protein (phzG1), probable phenazine biosynthesis protein (phzA1), probable pyridoxamine 5'-phosphate oxidase (phzG2), probable phenazine biosynthesis protein (phzA2)

Proteins:
potential phenazine-modifying enzyme probable glutamine amidotransferase (phzH, PA0051); flavin-containing monooxygenase probable FAD-dependent monooxygenase (phzS, PA4217); probable phenazine-specific methyltransferase probable O-methyltransferase (phzM, PA4209); phenazine biosynthesis protein PhzD (phzD1, PA4213); phenazine biosynthesis protein PhzD (phzD2, PA1902); probable phenazine biosynthesis protein (phzF1, PA4215); probable pyridoxamine 5'-phosphate oxidase probable phenazine biosynthesis protein (phzG1, PA4216); phenazine biosynthesis protein PhzE (phzE2, PA1903); phenazine biosynthesis protein PhzE (phzE1, PA4214); probable phenazine biosynthesis protein (phzB1, PA4211); probable phenazine biosynthesis protein (phzA1, PA4210); probable pyridoxamine 5'-phosphate oxidase (phzG2, PA1905); probable phenazine biosynthesis protein (phzF2, PA1904); probable phenazine biosynthesis protein (phzA2, PA1899); probable phenazine biosynthesis protein (phzB2, PA1900)

Metabolites:
ATP; AMP; Water; NADH; NAD+; Oxygen; diphosphate; pyruvate; 1-hydroxyphenazine; L-glutamate; L-Glutamine; pyocyanin; phenazine-1-carboxylate; phenazine-1-carboxamide; chorismate; 2-amino-4-deoxyisochorismate; 2,3-dihydro-3-hydroxyanthranilate; 5-methylphenazine-1-carboxylic acid betaine; S-Adenosylmethionine; S-Adenosylhomocysteine